# axin 2
KEGG ortholog K04385
Symbol: AXIN2

Pathways:
Wnt signaling pathway (map04310)
Hippo signaling pathway (map04390)
Cadherin signaling (map04519)
Signaling pathways regulating pluripotency of stem cells (map04550)
Cushing syndrome (map04934)
Alzheimer disease (map05010)
Pathways of neurodegeneration - multiple diseases (map05022)
Human papillomavirus infection (map05165)
Pathways in cancer (map05200)
Colorectal cancer (map05210)
Endometrial cancer (map05213)
Basal cell carcinoma (map05217)
Breast cancer (map05224)
Hepatocellular carcinoma (map05225)
Gastric cancer (map05226)

Diseases:
Colorectal cancer (H00020)
Oligodontia-colorectal cancer syndrome (H00857)
Medulloblastoma (H01667)
Hepatoblastoma (H02302)

Functional classification:
KEGG Orthology (KO) > Brite Hierarchies > Protein families: genetic information processing > Chromosome and associated proteins
Chromosome and associated proteins > Eukaryotic type > Centrosome formation proteins > Other centrosome associated proteins

Genes in model organisms:
Homo sapiens (human): AXIN2
Mus musculus (house mouse): Axin2
Rattus norvegicus (rat): Axin2
Danio rerio (zebrafish): axin2

References:
Mai M et al. Cloning of the human homolog of conductin (AXIN2), a gene mapping to chromosome 17q23-q24. Genomics 55:341-4 (1999) doi:10.1006/geno.1998.5650
Hadjihannas MV et al. Conductin/axin2 and Wnt signalling regulates centrosome cohesion. EMBO Rep 11:317-24 (2010) doi:10.1038/embor.2010.23
